Target: C17orf75
Organism: Homo sapiens
Identifier: Q9HAS0
Protein name: Protein Njmu-R1

Regulation collected from pathway and interaction resources:
FOXP3 (Forkhead box protein P3) regulates transcription of C17orf75 [HTRIdb; PMID 20554955]

Intercellular roles and location: intracellular